Kinetic measurements of one enzymatic reaction
Arabidopsis thaliana: With NAD(+) or NADP(+) as acceptor (EC 1.1.1), At2g29150 (Q9ZW03). Source: Substrate flexibility and reaction specificity of tropinone reductase-like short-chain dehydrogenases (PMID 24583623).
  - forward direction; recombinant; pH 5, 30 °C; kcat 0.09 ± 0.002 s^-1, concentration(NADPH) 0.0002 M, kcat/Km(4-Methylcyclohexanone) 850 M^-1 s^-1, Km(4-Methylcyclohexanone) 0.000106 ± 1.1e-05 M, concentration(4-Methylcyclohexanone) 1e-05 to 0.005 M
  - reverse direction; recombinant; pH 9.5, 30 °C; kcat/Km(4-Methylcyclohexanol) 30 M^-1 s^-1, kcat 0.01 ± 0.0003 s^-1, concentration(4-Methylcyclohexanol) 1e-05 to 0.005 M, concentration(NADP+) 0.0002 M, Km(4-Methylcyclohexanol) 0.0003785 ± 3.96e-05 M
Arabidopsis thaliana: With NAD(+) or NADP(+) as acceptor (EC 1.1.1), SAG13 (Q9ZW18). Source: Substrate flexibility and reaction specificity of tropinone reductase-like short-chain dehydrogenases (PMID 24583623).
  - forward direction; recombinant; pH 5, 30 °C; kcat 0.78 ± 0.02 s^-1, concentration(4-Methylcyclohexanone) 1e-05 to 0.005 M, Km(4-Methylcyclohexanone) 0.000463 ± 4.18e-05 M, concentration(NADPH) 0.0002 M, kcat/Km(4-Methylcyclohexanone) 1680 M^-1 s^-1
  - reverse direction; recombinant; pH 8, 30 °C; Km(4-Methylcyclohexanol) 0.0003288 ± 2.14e-05 M, kcat/Km(4-Methylcyclohexanol) 90 M^-1 s^-1, concentration(4-Methylcyclohexanol) 1e-05 to 0.005 M, concentration(NADP+) 0.0002 M, kcat 0.03 ± 0.0006 s^-1
Arabidopsis thaliana: With NAD(+) or NADP(+) as acceptor (EC 1.1.1), SDR (Q9ZW19). Source: The functional divergence of short-chain dehydrogenases involved in tropinone reduction (PMID 18221363).
  - forward direction; rate law Michaelis-Menten; recombinant; pH 6.4, 30 °C; Vmax 0.0001056 ± 5.523e-06 katal g^-1, concentration(NADPH) 0.0002 M, concentration(unknown compound) 0.001 to 0.05 mg/ml, concentration(4-Methylcyclohexanone) 1e-05 to 0.025 M, Km(4-Methylcyclohexanone) 3e-07 ± 6.4e-08 M, kcat/Km(4-Methylcyclohexanone) 0.049 M^-1 s^-1
Cochlearia officinalis: With NAD(+) or NADP(+) as acceptor (EC 1.1.1), TR (A7DY56). Source: Substrate flexibility and reaction specificity of tropinone reductase-like short-chain dehydrogenases (PMID 24583623).
  - forward direction; rate law Uncompetitive substrate inhibition; recombinant; pH 5, 30 °C; kcat/Km(4-Methylcyclohexanone) 6.941e+05 M^-1 s^-1, Km(4-Methylcyclohexanone) 5.1e-06 ± 9e-07 M, concentration(NADPH) 0.0002 M, kcat 3.54 ± 0.1 s^-1, concentration(4-Methylcyclohexanone) 1e-05 to 0.005 M
  - reverse direction; rate law Uncompetitive substrate inhibition; recombinant; pH 9.5, 30 °C; concentration(NADP+) 0.0002 M, Km(4-Methylcyclohexanol) 2.92e-05 ± 2.3e-06 M, kcat 0.17 ± 0.004 s^-1, concentration(4-Methylcyclohexanol) 1e-05 to 0.005 M, kcat/Km(4-Methylcyclohexanol) 5820 M^-1 s^-1
Cochlearia officinalis: tropinone reductase I (EC 1.1.1.206), TR (A7DY56). Source: The functional divergence of short-chain dehydrogenases involved in tropinone reduction (PMID 18221363).
  - forward direction; rate law Michaelis-Menten; recombinant; pH 6.4, 30 °C; concentration(4-Methylcyclohexanone) 1e-05 to 0.025 M, Km(4-Methylcyclohexanone) 1.5e-05 ± 4.45e-06 M, kcat/Km(4-Methylcyclohexanone) 9.594e+04 M^-1 s^-1, concentration(NADPH) 0.0002 M, concentration(unknown compound) 0.001 to 0.05 mg/ml, Vmax 4.723e-05 ± 4.185e-06 katal g^-1

Reaction: H+ + NADPH + 4-Methylcyclohexanone <-> NADP+ + 4-Methylcyclohexanol (SABIO-RK)